Organism: Homo sapiens
Source: miRTarBase
Content: experimentally tested microRNA to target interactions; genes are those of the organism named

Weak evidence from HITS-CLIP, PMID 19536157 (3):
- HNRNPA3 (heterogeneous nuclear ribonucleoprotein A3)
- PPIP5K2 (diphosphoinositol pentakisphosphate kinase 2)
- PRKCH (protein kinase C eta)

Weak evidence from HITS-CLIP, PMID 23824327 (19):
- ADAM17 (ADAM metallopeptidase domain 17)
- ASB16 (ankyrin repeat and SOCS box containing 16)
- BRD4 (bromodomain containing 4)
- CCDC149 (coiled-coil domain containing 149)
- GABRB1 (gamma-aminobutyric acid type A receptor subunit beta1)
- GABRG2 (gamma-aminobutyric acid type A receptor subunit gamma2)
- GOSR1 (golgi SNAP receptor complex member 1)
- KANK2 (KN motif and ankyrin repeat domains 2)
- LRIG2 (leucine rich repeats and immunoglobulin like domains 2)
- OR6A2 (olfactory receptor family 6 subfamily A member 2)
- PLSCR1 (phospholipid scramblase 1)
- SIRPA (signal regulatory protein alpha)
- SMAD4 (SMAD family member 4)
- SOWAHC (sosondowah ankyrin repeat domain family member C)
- SRSF7 (serine and arginine rich splicing factor 7)
- SYT2 (synaptotagmin 2)
- TOMM22 (translocase of outer mitochondrial membrane 22)
- ZNF48 (zinc finger protein 48)
- ZNF652 (zinc finger protein 652)

Weak evidence from PAR-CLIP, PMID 21572407 (4):
OSBPL1A, CDKN2AIP, GABPA, ZFAND3

Weak evidence from PAR-CLIP, PMID 22012620 (5):
CYTIP, STX7, AAK1, SHISA6, ZNF695

Weak evidence from PAR-CLIP, PMID 23446348 (3):
- INTS2 (integrator complex subunit 2)
- MCOLN2 (mucolipin TRP cation channel 2)
- USP42 (ubiquitin specific peptidase 42)

Weak evidence from PAR-CLIP, PMID 23592263 (1):
- SOD2 (superoxide dismutase 2)

Weak evidence from PAR-CLIP, PMID 23708386 (1):
CCDC144A

Weak evidence from PAR-CLIP, PMID 26701625 (1):
- NFAT5 (nuclear factor of activated T cells 5)

Weak evidence from PAR-CLIP, PMID 27292025 (2):
- SYT17 (synaptotagmin 17)
- WSB2 (WD repeat and SOCS box containing 2)

microRNA: hsa-miR-6731-3p
